Pathway: L-leucine biosynthesis
Organism: Bacillus cereus (strain G9842)

Class: Amino-acid biosynthesis

Sub-pathway: L-leucine from 3-methyl-2-oxobutanoate
Step 2 of 4: 3-isopropylmalate dehydratase large subunit, gene leuC (BCG9842_B3889), UniProt B7IN95, EC 4.2.1.33
  (2R,3S)-3-isopropylmalate = (2S)-2-isopropylmalate [RHEA:32287]
  Cofactors: [4Fe-4S] cluster
  Function: Catalyzes the isomerization between 2-isopropylmalate and 3-isopropylmalate, via the formation of 2-isopropylmaleate.
  Evidence for the pathway: by sequence model
